Redox regulation of primary nitrate assimilation in diatoms
Mapping the diatom redox-sensitive proteome provides insight into response to nitrogen stress in the marine environment. Shilo Rosenwasser, et al. Proc Natl Acad Sci U S A. 2014 Feb 18;111(7):2740-2745. PMC3932894, F4

Redox regulation of primary nitrate assimilation in diatoms. (A and B) P. tricornutum cells under steady-state or oxidative stress conditions were supplied with 15N-nitrate and the enrichment of 15N in glutamine (labeled in amide and amino groups) (A) and glutamate (B) was detected by LC-MS. Data are presented as mean ± SD; n = 3. (C) Proposed model for redox regulation of nitrogen assimilation in diatoms. Nitrogen assimilation enzymes use the reducing power (Fdx; NADPH) generated in the chloroplast to assimilate nitrate to glutamate. This pathway can serve as a sink for excess electrons produced under highly reducing conditions. The activity of these enzymes is redox-regulated by ROS level modifying reactive thiols and Grx/Trx activities. The redox regulation of nitrogen assimilation enzymes can act as a feedback mechanism in which the chloroplast redox state is constantly monitored by nitrogen assimilation enzymes, thereby ensuring proper adjustment of the assimilation process and redox metabolism.
